Reaction: (-)-somaliensene B + diphosphate = (2E,6E,10E,14E)-geranylfarnesyl diphosphate
Mass and charge balanced.
Compounds:
- (-)-somaliensene B (MNXM1131284; chebi:209277), C25H40, charge 0, SMILES C=C(CC/C=C(\C)CC/C=C(\C)CCC=C(C)C)[C@@H]1CC=C(C)CC1
- diphosphate (MNXM11; chebi:33019), HO7P2, charge -3, SMILES [H]OP(=O)([O-])OP(=O)([O-])[O-]
- (2E,6E,10E,14E)-geranylfarnesyl diphosphate (MNXM732668; chebi:57907), C25H41O7P2, charge -3, SMILES CC(C)=CCC/C(C)=C/CC/C(C)=C/CC/C(C)=C/CC/C(C)=C/COP(=O)([O-])OP(=O)([O-])[O-]

The same reaction in each source database:
- KEGG: all-trans-Pentaprenyl diphosphate <=> (-)-Somaliensene B + Diphosphate
- Rhea: (2E,6E,10E,14E)-geranylfarnesyl diphosphate = (-)-somaliensene B + diphosphate

Names: geranylfarnesyl-diphosphate diphosphate-lyase (cyclizing, (-)-somaliensene B-forming); somaliensene B synthase
EC numbers: 4.2.3.217 (somaliensene B synthase)
Source identifiers: KEGG R13232, Rhea 78283
MetaNetX MNXR202808
